Pathway figure: Involvement of KRT23 in the cell cycle: G1/S check point pathway
Paper: Phosphoprotein Keratin 23 accumulates in MSS but not MSI colon cancers in vivo and impacts viability and proliferation in vitro . Karin Birkenkamp-Demtroder, et al. Mol Oncol. 2007 Sep;1(2):181-195. PMC5543893, Figure 8
Automatic matches of the figure's words to Homo sapiens gene names (unchecked): SMAD3, SMAD4, CEBPB, DACH1, CDKN1A, KRT23

Caption: Involvement of KRT23 in the cell cycle: G1/S check point pathway. Transcript profiling data (U133plus2.0) from 10 normal colon mucosas were compared to those from 118 MSS colon adenocarcinomas. Transcripts of KRT23, DACH1, and CEBPB were strongly upregulated in MSS tumors (red), while SMAD3 and CDKN1A (p21/CIP) were downregulated (green) compared to normal mucosa (extracted from Supplementary Figure 4a).
